Pathway figure: Regulation of the intrinsic pathway to apoptosis by B‐cell‐lymphoma‐2 (BCL2) family members
Paper: Targeting BCL2 With BH3 Mimetics: Basic Science and Clinical Application of Venetoclax in Chronic Lymphocytic Leukemia and Related B Cell Malignancies. AW Roberts, et al. Clin Pharmacol Ther. 2017 Jan;101(1):89-98. PMC5657403, F1
Text mining of the figure suggests these Homo sapiens genes: HRK, BID, BAD, BMF, BIK, BCL2, MCL1, BAX

Caption: Overview of the regulation of the intrinsic pathway to apoptosis by B‐cell‐lymphoma‐2 (BCL2) family members. Within the cytoplasm of normal cells, apoptosis is regulated by highly specific interactions between three subfamilies of the BCL2 protein family. The BCL2 homology (BH)3‐only proteins integrate a multitude of stress‐induced signals, and apoptosis is unleashed when the net BH3‐only pro‐apoptotic activity exceeds the activity of the prosurvival proteins, most prominent of which is BCL2. In healthy cells, BCL2 and structurally and functionally related proteins, such as MCL1 or BCLxL, bind and repress the activity of the third subfamily of BCL2‐like proteins, the death effectors (mediators) BAX and BAK. When sufficient stress signals are applied, prosurvival proteins are displaced from BAX/BAK by interaction with BH3‐only proteins, allowing BAX and BAK to oligomerize on the outer membrane of mitochondria, triggering its permeabilization, depolarization, cytochrome C release, caspase activation, and cell death, morphologically recognizable as apoptosis. Stresses related to DNA damage from chemotherapy and from oncogenic signaling typically induce BH3‐only protein activity via the TP53 pathway. Interactions between BH3‐only proteins and prosurvival proteins can be specific (e.g., BAD only binds BCL2, BCLxL, and BCLW with high affinity; and BCL2 preferentially binds and inhibits BAX), or more promiscuous (e.g., BIM will bind and inhibit all prosurvival proteins, and MCL1 will bind and inhibit both BAX and BAK). Orange boxes and orange lines represent apoptosis inducing proteins and actions. The red lines indicate the pro‐apoptotic action of BH3‐only proteins. Green boxes and lines represent survival promoting proteins and their actions. Lines with arrows indicate signals that enhance activity, whereas lines headed with bars indicate repressive actions.
